# potassium voltage-gated channel Eag-related subfamily H member 1
KEGG ortholog K04904
Symbol: KCNH1, KV10.1

Diseases:
- Zimmermann-Laband syndrome (H01573)

Functional classification:
- KEGG Orthology (KO) > Brite Hierarchies > Protein families: signaling and cellular processes > Ion channels
- Ion channels > Voltage-gated cation channels > Potassium channel, voltage-gated (Kv)

Genes in model organisms:
- Homo sapiens (human): KCNH1
- Mus musculus (house mouse): Kcnh1
- Rattus norvegicus (rat): Kcnh1
- Danio rerio (zebrafish): kcnh1b, kcnh1a

Cross-references:
- GO: 0005249
- TC: 1.A.1.20.4 1.I.1.1.3

References:
- Zhang YY et al. BKCa and hEag1 channels regulate cell proliferation and differentiation in human bone marrow-derived mesenchymal stem cells. J Cell Physiol 229:202-12 (2014) PMID:23881642
